a 1-O-(1Z-alkenyl)-2-acyl-sn-glycero-3-phosphoethanolamine + H2O = a 1-O-(1Z-alkenyl)-sn-glycero-3-phosphoethanolamine + a carboxylate + H(+)
Rhea reaction RHEA:36195

Participants:
- a 1-O-(1Z-alkenyl)-2-acyl-sn-glycero-3-phosphoethanolamine [1-(Z)-alk-1-enyl-2-acyl-sn-glycero-3-phosphoethanolamine zwitterion]: CHEBI:77290; formula C8H14NO7PR2, charge 0; SMILES */C=C\OC[C@H](COP(=O)([O-])OCC[NH3+])OC(*)=O
- H2O [water]: CHEBI:15377; formula H2O, charge 0; SMILES O
- a 1-O-(1Z-alkenyl)-sn-glycero-3-phosphoethanolamine [1-(Z)-alk-1-enyl-sn-glycero-3-phosphoethanolamine zwitterion]: CHEBI:77288; formula C7H15NO6PR, charge 0; SMILES */C=C\OC[C@@H](O)COP(=O)([O-])OCC[NH3+]
- a carboxylate [carboxylic acid anion]: CHEBI:29067; formula CO2R, charge -1; SMILES [1*]C(=O)[O-]
- H(+) [hydron]: CHEBI:15378; formula H, charge 1; SMILES [H+]
Reaction SMILES (left to right): */C=C\OC[C@H](COP(=O)([O-])OCC[NH3+])OC(*)=O.[H]O[H]>>*/C=C\OC[C@@H](O)COP(=O)([O-])OCC[NH3+].[1*]C(=O)[O-].[H+]
Status: approved, chemically balanced.
Cross-references: KEGG R07379
